Bracteoline
KEGG compound C09366

Properties
- Formula: C19H21NO4
- Exact mass: 327.1471
- Mol weight: 327.37

Classification
- Phytochemical compounds > Alkaloids > Alkaloids derived from tyrosine > Isoquinoline alkaloids

Cross-references
- CAS: 25651-04-1
- PubChem: 11557
- ChEBI: 3164
- KNApSAcK: C00001823 C00027305
- J-GLOBAL: J1.004.724B
